MIR146A: innate immunity interactions
Curated in InnateDB. Organism: Homo sapiens.

MIR146A interacts with CFH (transcriptional regulation; MIR146A rna, CFH rna). enzymatic study, epithelial cell, hepatoma cell line, PMID 25805734
MIR146A interacts with DDX58 (transcriptional regulation; MIR146A rna). enzymatic study, epithelial cell, embryonic kidney cell line, PMID 27210312
MIR146A interacts with IFIT3 (transcriptional regulation; MIR146A rna, IFIT3 rna). enzymatic study, epithelial cell, embryonic kidney cell line, PMID 27210312